Transcription factor: MAFB (MAF bZIP transcription factor B)
Species: Homo sapiens
Database: TRRUST v2
Content: regulatory links found by sentence-based text mining and checked by hand

Targets, direction not stated (1):
- CCND2 (cyclin D2): PMID 15755896
